thiazole synthase
EC 2.8.1.10
Class: Transferases > Transferring sulfur-containing groups > Sulfurtransferases
Systematic name: 1-deoxy-D-xylulose 5-phosphate:thiol sulfurtransferase
Also called: thiG (gene name)

Reaction:
  1-deoxy-D-xylulose 5-phosphate + 2-iminoacetate + thiocarboxy-[sulfur-carrier protein ThiS] = 2-[(2R,5Z)-2-carboxy-4-methylthiazol-5(2H)-ylidene]ethyl phosphate + [sulfur-carrier protein ThiS] + 2 H2O

Reactions in KEGG:
  1-Deoxy-D-xylulose 5-phosphate + Iminoglycine + Thiocarboxy-[sulfur-carrier protein] <=> 2-[(2R,5Z)-2-Carboxy-4-methylthiazol-5(2H)-ylidene]ethyl phosphate + Sulfur-carrier protein + 2 H2O (R10247)

Substrates:
  1-deoxy-D-xylulose 5-phosphate; 2-iminoacetate; thiocarboxy-[sulfur-carrier protein ThiS]

Products:
  2-[(2R,5Z)-2-carboxy-4-methylthiazol-5(2H)-ylidene]ethyl phosphate; [sulfur-carrier protein ThiS]; H2O

Pathways:
  Thiamine metabolism (map00730)
  Metabolic pathways (map01100)

Comment:
  H2S can provide the sulfur in vitro. Part of the pathway for thiamine biosynthesis.

Orthologs:
  thiazole synthase (thiG, K03149): E. coli thiG

History:
  EC 2.8.1.10 created 2011, modified 2016

References:
  Park JH et al. Biosynthesis of the thiazole moiety of thiamin pyrophosphate (vitamin B1). Biochemistry 42:12430-8 (2003) PMID:14567704
  Dorrestein PC et al. The biosynthesis of the thiazole phosphate moiety of thiamin: the sulfur transfer mediated by the sulfur carrier protein ThiS. Chem Biol 11:1373-81 (2004) PMID:15489164
  Dorrestein PC et al. The biosynthesis of the thiazole phosphate moiety of thiamin (vitamin B1): the early steps catalyzed by thiazole synthase. J Am Chem Soc 126:3091-6 (2004) PMID:15012138
  Settembre EC et al. Thiamin biosynthesis in Bacillus subtilis: structure of the thiazole synthase/sulfur carrier protein complex. Biochemistry 43:11647-57 (2004) PMID:15362849
  Hazra A et al. Biosynthesis of the thiamin thiazole in Bacillus subtilis: identification of the  product of the thiazole synthase-catalyzed reaction. J Am Chem Soc 131:3225-9 (2009) PMID:19216519
  Hazra AB et al. A missing enzyme in thiamin thiazole biosynthesis: identification of TenI as a thiazole tautomerase. J Am Chem Soc 133:9311-9 (2011) PMID:21534620
